WRKY-mediated regulation of flavonoid metabolism, illustrated by the anthocyanin biosynthesis pathway
WRKYs as regulatory hubs of secondary metabolic networks: Diverse inducers and distinct responses. Yuanyuan Li, et al. Plant Commun. 2025 Sep 08;6(9). PMC12447434, F2

WRKY-mediated regulation of flavonoid metabolism, illustrated by the anthocyanin biosynthesis pathway.Anthocyanins are synthesized through the phenylpropanoid pathway (PPP), which involves early biosynthesis genes (EBGs) and late biosynthesis genes (LBGs) that convert phenylalanine into various flavonoid precursors. These metabolites are transported to vacuoles for storage or further modification. The MBW complex regulates the expression of genes involved in these biosynthesis and modification processes. WRKY TFs play a crucial role in anthocyanin biosynthesis by directly activating or repressing target biosynthesis genes and by interacting with the MBW complex to modulate gene expression. In the schematic, gray boxes indicate WRKY TFs; rectangles represent direct transcriptional regulation by WRKYs, while ovals depict regulation through the MBW complex. Abbreviations: 4CL, 4-coumaroyl-CoA ligase; ANR, anthocyanidin reductase; ANS, anthocyanin synthase; C3H, coumarate 3-hydroxylase; C4H, cinnamate 4-hydroxylase; CHI, chalcone isomerase; CHS, chalcone synthase; DFR, dihydroflavonol 4-reductase; F3H, flavanone 3-hydroxylase; PAL, phenylalanine ammonia lyase; OMT, O-methyltransferase. Species-specific gene prefixes used in all figures: At, Arabidopsis thaliana; Gh, Gossypium hirsutum; Ii, Isatis indigotica; Pp, Prunus persica; Sl, Solanum lycopersicum; Md, Malus domestica; Cs, Camellia sinensis; Vv, Vitis vinifera; Os, Oryza sativa; Bn, Brassica napus; Cr, Citrus reticulata; Ma, Musa acuminata; Of, Osmanthus fragrans; Sm, Solanum melongena; Py, Pyrus pyrifolia
